DHCR24 (Delta(24)-sterol reductase, Q15392), Homo sapiens
=========================================================

Lipid metabolism enzyme curated in SwissLipids (SLP:000001223). Curated reactions: 2.

- desmosterol + NADPH + H(+) => cholesterol + NADP(+) [RHEA:36393]
- H+ + NADPH + lanosterol => NADP+ + 24,25-dihydrolanosterol [RHEA:33920]